MNXR187071: reaction in the MetaNetX namespace

Reaction: a [Co(I) methanol-specific corrinoid protein] + methanol = H2O
Not balanced or not checked.
Compounds:
- a [Co(I) methanol-specific corrinoid protein] (MNXM12292; metacycM:MTAC), C54H79CoN14O9*2, charge 0, SMILES [*]N[C@@H](CC1=CNC=[N+]1[Co-4]123N4C5=C(C)C6=[N+]1C(=CC1=[N+]2C(=C(C)C2=[N+]3[C@@](C)([C@H]4[C@H](CC(N)=O)[C@@]5(C)CCC(=O)NC[C@@H](C)O)[C@@](C)(CC(N)=O)[C@@H]2CCC(N)=O)[C@@](C)(CC(N)=O)[C@@H]1CCC(N)=O)C(C)(C)[C@@H]6CCC(N)=O)C([*])=O
- methanol (MNXM729799; chebi:17790), CH4O, charge 0, SMILES [H]OC([H])([H])[H]
- H2O (WATER; mnx:WATER), H2O, charge 0, SMILES [H]O[H]

The same reaction in each source database:
- ModelSEED rxn46777: H+ + Methanol + MTAC = H2O
